Pathway figure: Insulin signaling pathway
Paper: Mechanisms of obesity-induced metabolic and vascular dysfunctions. Reem T. Atawia, et al. Front Biosci (Landmark Ed). 2019 Mar 1;24:890-934. PMC6689231, F2
Automatic matches of the figure's words to Homo sapiens gene names (unchecked): INSR, PDPK1, IRS1

Caption: Insulin signaling pathway. Insulin binds to the inactive insulin receptor (INSR) and elicits a conformational change. This allows IRS-1 to bind to the intracellular domain of the INSR, where it is phosphorylated and subsequently able to bind to p85, the regulatory domain of PI3K. The binding of the p85 domain in PI3K activates its kinase domain, p110, which phosphorylates PIP2, producing PIP3. PIP3 is bound by phosphoinositide-dependent kinase-1 (PDPK1), which activates Akt through phosphorylation. Activated Akt acts through a signaling cascade to promote GLUT4 translocation to the plasma membrane to facilitate glucose uptake.
